Mifepristone
Macaca fascicularis, Comparative Toxicogenomics Database, MeSH D015735

Interactions in context:
- Mifepristone inhibits the reaction [Estradiol results in increased expression of DMBT1 mRNA] (PMID 15564322)
